Caption: Thermodynamic model of enzyme-catalyzed intermediate formation. Steps that incorporate the effect of differential acidity are in blue. (A) Pathway X (E•S → E•I) can be dissected into a four-step or seven-step thermodynamic cycle. (i) Dissociation of androstene from KSI; (ii) solution deprotonation of androstene; (iii) solution protonation of general base Asp40; (iv) binding of intermediate as a dienolate to KSI with a protonated general base (i.e., KSID40N) plus autoionization of water; (iv′) solution formation of dienol; (v′) solution deprotonation of oxyanion hole; (vi′) binding of intermediate as a dienol to KSI with a protonated general base; (vii′) internal proton transfer plus two autoionizations of water. The left-hand half-cycle uses to complete the cycle, and the full cycle uses . The right-hand half-cycle relates differential acidity to and . (B) Detailed treatment of step (iv), incorporating that both the active site and ligand can titrate protons. L, ligand. H implies protonated, ⊝ implies deprotonated. Ka, acid dissociation constant; KD, ligand dissociation constant. The arrowed triangle shows the convention for the forward reaction direction. The new parameter, , is a measure of the internal acidity of the enzyme active site.
Paper: Thermodynamic framework for identifying free energy inventories of enzyme catalytic cycles. Stephen D. Fried, et al. Proc Natl Acad Sci U S A. 2013 Jul 23;110(30):12271-12276. PMC3725039, F3
Pathway figure: Thermodynamic model of enzyme-catalyzed intermediate formation
